EC 1.21.3.8: cannabidiolic acid synthase

Other names: CBDA synthase
Class: Oxidoreductases (EC 1.-.-.-) > Catalyzing the reaction X-H + Y-H = 'X-Y' (EC 1.21.-.-) > With oxygen as acceptor (EC 1.21.3.-)
Reaction catalysed:
- cannabigerolate + O2 = cannabidiolate + H2O2
Rhea reactions: cannabigerolate + O2 = cannabidiolate + H2O2 (RHEA:34411)
Comments:
- Part of the cannabinoids biosynthetic pathway of the plant Cannabis sativa.
- The enzyme can also convert cannabinerolate to cannabidiolate with lower efficiency.
Cofactors recorded on its proteins: FAD (1)
Pathways recorded on its proteins:
- Secondary metabolite biosynthesis; terpenoid biosynthesis (1)

Swiss-Prot proteins (1 in 1 organisms):
- Cannabis sativa (Hemp) (Marijuana): CBDAS (A6P6V9)
